N-acetylglucosamine-6-phosphate deacetylase (nagA, UniProt P0AF18)

Organism: Escherichia coli K-12
EC: 3.5.1.25
Copies in the complex: 4

Function
Involved in hydrolase activity. N-acetyl-D-glucosamine 6-phosphate + H(2)O = D-glucosamine 6-phosphate + acetate.

Reactions catalysed
N-Acetyl-D-Glucosamine 6-Phosphate + Water => Acetic acid + Glucosamine 6-phosphate
N-Acetyl-D-Glucosamine 6-Phosphate + Water => D-glucosamine 6-phosphate + Acetic acid